formate:CoB-CoM heterodisulfide,ferredoxin reductase
Rhea reaction RHEA:55752

Enzyme classification: EC 1.8.98.6, formate:CoB-CoM heterodisulfide,ferredoxin reductase
Equation: coenzyme B + coenzyme M + 2 reduced [2Fe-2S]-[ferredoxin] + 2 CO2 = coenzyme M-coenzyme B heterodisulfide + 2 formate + 2 oxidized [2Fe-2S]-[ferredoxin]
Left side:
- coenzyme B [coenzyme B(3−)]: CHEBI:58596; formula C11H19NO7PS, charge -3; SMILES C[C@@H](OP(=O)([O-])[O-])[C@H](NC(=O)CCCCCCS)C(=O)[O-]
- coenzyme M [coenzyme M(1−)]: CHEBI:58319; formula C2H5O3S2, charge -1; SMILES O=S(=O)([O-])CCS
- 2 x reduced [2Fe-2S]-[ferredoxin]: GENERIC:10001; reactive part [2Fe-2S](1+) (CHEBI:33738)
- 2 x CO2 [carbon dioxide]: CHEBI:16526; formula CO2, charge 0; SMILES O=C=O
Right side:
- coenzyme M-coenzyme B heterodisulfide [CoM-S-S-CoB(4−)]: CHEBI:58411; formula C13H22NO10PS3, charge -4; SMILES C[C@@H](OP(=O)([O-])[O-])[C@H](NC(=O)CCCCCCSSCCS(=O)(=O)[O-])C(=O)[O-]
- 2 x formate: CHEBI:15740; formula CHO2, charge -1; SMILES O=C[O-]
- 2 x oxidized [2Fe-2S]-[ferredoxin]: GENERIC:10000; reactive part [2Fe-2S](2+) (CHEBI:33737)
Reaction SMILES (left to right): C[C@@H](OP(=O)([O-])[O-])[C@H](NC(=O)CCCCCCS)C(=O)[O-].O=S(=O)([O-])CCS.S1[Fe]S[Fe+]1.S1[Fe]S[Fe+]1.O=C=O.O=C=O>>C[C@@H](OP(=O)([O-])[O-])[C@H](NC(=O)CCCCCCSSCCS(=O)(=O)[O-])C(=O)[O-].[H]C(=O)[O-].[H]C(=O)[O-].S1[Fe+]S[Fe+]1.S1[Fe+]S[Fe+]1
Status: approved, chemically balanced.
Cross-references: MetaCyc RXN-18529; KEGG R11943

Enzymes curated in Swiss-Prot (5 proteins, 1 organisms):
- Methanococcus maripaludis (strain DSM 14266 / JCM 13030 / NBRC 101832 / S2 / LL): hdrA, H(2)/formate:CoB-CoM heterodisulfide,ferredoxin reductase subunit A (Q6LWL2; experimental; PMID:20534465, PMID:24039260); hdrB1, H(2)/formate:CoB-CoM heterodisulfide,ferredoxin reductase subunit B1 (Q6LY38; experimental; PMID:20534465, PMID:24039260); hdrC1, H(2)/formate:CoB-CoM heterodisulfide,ferredoxin reductase subunit C1 (Q6LY39; experimental; PMID:20534465, PMID:24039260); hdrC2, H(2)/formate:CoB-CoM heterodisulfide,ferredoxin reductase subunit C2 (Q6LYD7; experimental; PMID:20534465, PMID:24039260); hdrB2, H(2)/formate:CoB-CoM heterodisulfide,ferredoxin reductase subunit B2 (Q6LYD8; experimental; PMID:20534465, PMID:24039260)

Literature: PMID:20534465, PMID:24039260
